UMP biosynthesis via de novo pathway in Scheffersomyces stipitis (strain ATCC 58785 / CBS 6054 / NBRC 10063 / NRRL Y-11545) (Yeast) (Pichia stipitis)

Class: Pyrimidine metabolism

Sub-pathway: UMP from orotate
Step 2 of 2: Orotidine 5'-phosphate decarboxylase, gene URA3, UniProt P49434, EC 4.1.1.23
  orotidine 5'-phosphate + H(+) = UMP + CO2 [RHEA:11596]
